Organism: Klebsiella variicola (strain 342) (Klebsiella pneumoniae)

Sub-pathway: phosphatidylethanolamine from CDP-diacylglycerol
Step 2 of 2: Phosphatidylserine decarboxylase proenzyme, gene psd (KPK_5111), UniProt B5Y342, EC 4.1.1.65
  a 1,2-diacyl-sn-glycero-3-phospho-L-serine + H(+) = a 1,2-diacyl-sn-glycero-3-phosphoethanolamine + CO2 [RHEA:20828]
  Cofactors: pyruvate
  Location: Cell membrane; Peripheral membrane protein
  Function: Catalyzes the formation of phosphatidylethanolamine (PtdEtn) from phosphatidylserine (PtdSer).
  Evidence for the pathway: by sequence model

Pathway: phosphatidylethanolamine biosynthesis (phospholipid metabolism) in Klebsiella variicola (strain 342) (Klebsiella pneumoniae).
